MIR154: innate immunity interactions
Curated in InnateDB. Organism: Homo sapiens.

SMAD3 interacts with MIR154 (physical association; MIR154 dna). chromatin immunoprecipitation assay, fibroblast, lung, PMID 23043088